MNXR171913: reaction in the MetaNetX namespace

Reaction: diphosphate (MNXM11) + ilicicolinate B (MNXM748305) = (2E,6E)-farnesyl diphosphate (MNXM1363833) + orsellinate (MNXM2411)
Mass and charge balanced.
Compounds:
- diphosphate (MNXM11; chebi:33019), HO7P2, charge -3, SMILES [H]OP(=O)([O-])OP(=O)([O-])[O-]
- ilicicolinate B (MNXM748305; chebi:146152), C23H31O4, charge -1, SMILES CC(C)=CCC/C(C)=C/CC/C(C)=C/CC1=C(O)C=C(C)C(C(=O)[O-])=C1O
- (2E,6E)-farnesyl diphosphate (MNXM1363833; chebi:175763), C15H25O7P2, charge -3, SMILES CC(C)=CCC/C(C)=C/CC/C(C)=C/COP(=O)([O-])OP(=O)([O-])[O-]
- orsellinate (MNXM2411; chebi:16162), C8H7O4, charge -1, SMILES CC1=CC(O)=CC(O)=C1C(=O)[O-]
EC numbers: 2.5.1

The same reaction in each source database:
- MetaCyc RXN-20901: orsellinate + (2E,6E)-farnesyl diphosphate => grifolate + diphosphate
- Rhea 63012: orsellinate + (2E,6E)-farnesyl diphosphate = ilicicolinate B + diphosphate
